Carbon and electron flow in E
Redox driven metabolic tuning. Pablo I Nikel, et al. Bioeng Bugs. 2010 Jul-Aug;1(4):291-295. PMC3026471, F1

Carbon and electron flow in E. coli K24KP. Main metabolic pathways involved in glucose and glycerol catabolism for recombinant strain K24KP, carrying phaBAC and phaP from Azotobacter sp. strain FA8. Relevant native biochemical pathways and enzymes are shown by blue arrows and boxes, respectively. The heterologous pathway for PHB synthesis and enzymes involved are depicted in green. Dashed lines represent more than one biochemical step. Pathways that generate ATP are indicated by yellow arrows, while reduction/oxidation of adenine dinucleotides are represented by green and red arrows, respectively. Abbreviations used are as follows: PEP, phosphoenolpyruvate; CoA, coenzyme A; LdhA, D-lactate dehydrogenase; Pfl, pyruvate-formate lyase; Pdh, pyruvate dehydrogenase; Pta/AckA, phosphotransacetylase/acetate kinase; AdhE, acetaldehyde/alcohol dehydrogenase; PhaB, 3-ketoacyl-CoA thiolase; PhaA, acetoacetyl-CoA reductase; PhaC, poly(3-hydroxyalkanoate) synthase.

Possible Homo sapiens genes, matched automatically to the figure's text: DLD, DLAT, LDHA, PDHX, PDHB, WDTC1, PDHA2, PDHA1, PTCRA, PAEP
